SBML model, repository farinasm/boolevard: T Cell Receptor Signaling (part 3 of 3)

Publication: PMID 17722974

Cellular decisions are determined by complex molecular interaction networks. Large-scale signaling networks are currently being reconstructed, but the kinetic parameters and quantitative data that would allow for dynamic modeling are still scarce. Therefore, computational studies based upon the structure of these networks are of great interest. Here, a methodology relying on a logical formalism is applied to the functional analysis of the complex signaling network governing the activation of T cells via the T cell receptor, the CD4/CD8 co-receptors, and the accessory signaling receptor CD28. Our large-scale Boolean model, which comprises 94 nodes and 123 interactions and is based upon well-established qualitative knowledge from primary T cells, reveals important structural features (e.g., feedback loops and network-wide dependencies) and recapitulates the global behavior of this network for an array of published data on T cell activation in wild-type and knock-out conditions. More importantly, the model predicted unexpected signaling events after antibody-mediated perturbation of CD28 and after genetic knockout of the kinase Fyn that were subsequently experimentally validated. Finally, we show that the logical model reveals key elements and potential failure modes in network functioning and provides candidates for missing links. In summary, our large-scale logical model for T cell activation proved to be a promising in silico tool, and it inspires immunologists to ask new questions. We think that it holds valuable potential in foreseeing the effects of drugs and network modifications.

- pten [cytosol]: level 1 if S_95 = 1; otherwise 0
   inputs: unknown_input2 [extracellular] (activates)
   Regulation of pten is not clear, thus we set an external input. Default value is 0. [1].
- plcgb [cytosol]: level 1 if S_86 = 1; otherwise 0
   inputs: lat [cytosol] (activates)
   plcgb is activated by lat [1].
- p38 [cytosol]: level 1 if S_50 = 1 and not (S_36 = 1); otherwise 0
   inputs: gadd45 [cytosol] (inhibits), zap70 [cytosol] (activates)
   gadd45 inhibits the zap70 mediated activation of p38[24].
- fyn [cytosol]: level 1 if S_71 = 1 and S_88 = 1 or S_27 = 1 and S_49 = 1; otherwise 0
   inputs: lckp1 [cytosol] (activates), cd45 [cytosol] (activates), tcrb [cytosol] (activates), lckr [cytosol] (activates)
   lckp1 activates fyn when cd45 is active or tcrb activates fyn when lckr is active [1].
- calpr1 [cytosol]: level 1 if S_95 = 1; otherwise 0
   inputs: unknown_input2 [extracellular] (activates)
   Regulation of calpr1 is not clear, thus we set an external input to it. Default value is 0. [1].
- bclxl [cytosol]: level 1 if not (S_26 = 1); otherwise 0
   inputs: bad [cytosol] (inhibits)
   bad inhibits bclxl[1, 2, 3].
- ikkab [cytosol]: level 1 if S_24 = 1 and S_28 = 1; otherwise 0
   inputs: ikkg [cytosol] (activates), camk2 [cytosol] (activates)
   ikkg and camk2 activate ikkab [1,2,3,4].
- ccblr [cytosol]: level 1 if S_8 = 1; otherwise 0
   inputs: unknown_input [extracellular] (activates)
   Input to the system (presence of ccbl in the cell). Default value is 1. [1]
- ca [cytosol]: level 1 if S_23 = 1; otherwise 0
   inputs: ip3 [cytosol] (activates)
   ip3 activates calcium [1].
- Dummy [cytosol]: level 1 if S_11 = 1 and S_65 = 1 and S_74 = 1 and S_66 = 1 and S_50 = 1 and not (S_82 = 1); otherwise 0
   inputs: slp76 [cytosol] (activates), itk [cytosol] (activates), ccblp2 [cytosol] (inhibits), vav1 [cytosol] (activates), zap70 [cytosol] (activates), plcgb [cytosol] (activates)
- cre [cytosol]: level 1 if S_93 = 1; otherwise 0
   inputs: creb [cytosol] (activates)
   Creb activates cre [1].
- hpk1 [cytosol]: level 1 if S_86 = 1; otherwise 0
   inputs: lat [cytosol] (activates)
   lat activates hpk1 [1].
- ip3 [cytosol]: level 1 if S_43 = 1; otherwise 0
   inputs: plcga [cytosol] (activates)
   Plcga activates ip3 [1].
- ikkg [cytosol]: level 1 if S_67 = 1 and S_63 = 1; otherwise 0
   inputs: pkcth [cytosol] (activates), card11a [cytosol] (activates)
   card11a and pkcth activate ikg [1, 2, 3, 4, 5].
- ap1 [cytosol]: level 1 if S_100 = 1 and S_57 = 1; otherwise 0
   inputs: fos [cytosol] (activates), jun [cytosol] (activates)
   Jun and fos activate ap1 [1].
- bad [cytosol]: level 1 if not (S_80 = 1); otherwise 0
   inputs: pkb [cytosol] (inhibits)
   pkb inhibits bad [1,2].
- lckp1 [cytosol]: level 1 if S_49 = 1 and S_55 = 1 and S_88 = 1 and not (S_54 = 1) and not (S_97 = 1); otherwise 0
   inputs: cd45 [cytosol] (activates), csk [cytosol] (inhibits), cd4 [extracellular] (activates), shp1 [cytosol] (inhibits), lckr [cytosol] (activates)
   lckp1 is activated when cd45, cd4, and lckr are all active and shp1 and csk are inactive [1,2].
- camk2 [cytosol]: level 1 if S_98 = 1; otherwise 0
   inputs: cam [cytosol] (activates)
   cam (calmodulin) activates calmodulin-dependent kinase II (camk2) [1,2].
- shp2 [cytosol]: level 1 if S_94 = 1; otherwise 0
   inputs: gab2 [cytosol] (activates)
   Gab2 activates shp2 [1].
- vav3 [cytosol]: level 1 if S_51 = 1; otherwise 0
   inputs: sh3bp2 [cytosol] (activates)
   sh3bp2 activates vav3 [1].
- mek [cytosol]: level 1 if S_62 = 1; otherwise 0
   inputs: raf [cytosol] (activates)
   Raf activates mek [1].
- sre [cytosol]: level 1 if S_38 = 1 or S_64 = 1; otherwise 0
   inputs: rac1p2 [cytosol] (activates), cdc42 [cytosol] (activates)
   Cdc42 or rac1p2 activate sre [1].
- p27k [cytosol]: level 1 if not (S_80 = 1); otherwise 0
   inputs: pkb [cytosol] (inhibits)
   pkb inhibits p27k [1, 2, 3].
- jnk [cytosol]: level 1 if S_59 = 1 or S_44 = 1; otherwise 0
   inputs: mekk1 [cytosol] (activates), mkk4 [cytosol] (activates)
   Mekk1 and mkk4 each activate jnk [1].
- ras [cytosol]: level 1 if S_84 = 1 and S_47 = 1 and not (S_90 = 1); otherwise 0
   inputs: sos [cytosol] (activates), rasgrp [cytosol] (activates), gap [cytosol] (inhibits)
   sos and rasgrp and NOT gap activates ras [1].
- gadd45 [cytosol]: level 1 if S_8 = 1; otherwise 0
   inputs: unknown_input [extracellular] (activates)
   Regulation of gadd45 is not clear, thus we set an external input to it. Default value is 1. [1].
- pag [cytosol]: level 1 if S_13 = 1 and not (S_71 = 1); otherwise 0
   inputs: tcrb [cytosol] (inhibits), fyn [cytosol] (activates)
   Pag is activated by fyn and deactivated by tcrb [1]. Tcrb is dominant over fyn activation [1].
- rac1p2 [cytosol]: level 1 if S_72 = 1 and S_30 = 1; otherwise 0
   inputs: rac1r [cytosol] (activates), vav3 [cytosol] (activates)
   Vav3 and rac1r activate rac1p2 [1].
- calcin [cytosol]: level 1 if S_98 = 1 and not (S_85 = 1 or S_46 = 1 or S_14 = 1); otherwise 0
   inputs: akap79 [cytosol] (inhibits), cam [cytosol] (activates), cabin1 [cytosol] (inhibits), calpr1 [cytosol] (inhibits)
   cam binds to and activates calcineurin (calcin), while cabin1, calpr1, akap79 inhibit calcin; negative regulators are dominant over cam [1, 2, 3, 4].
- mlk3 [cytosol]: level 1 if S_22 = 1 or S_87 = 1; otherwise 0
   inputs: hpk1 [cytosol] (activates), rac1p1 [cytosol] (activates)
   hpk1 or rac1p1 activate mlk3 [1].
- rlk [cytosol]: level 1 if S_27 = 1; otherwise 0
   inputs: lckp1 [cytosol] (activates)
   lckp1 activates rlk [1].
- plcga [cytosol]: level 1 if S_11 = 1 and S_65 = 1 and S_74 = 1 and S_66 = 1 and S_50 = 1 and not (S_82 = 1); otherwise 0
   inputs: slp76 [cytosol] (activates), itk [cytosol] (activates), ccblp2 [cytosol] (inhibits), vav1 [cytosol] (activates), zap70 [cytosol] (activates), plcgb [cytosol] (activates)
   Plcga can be activates by itk and plgb and slp76 and vav1 and zap 70, OR plgb and rlk and slp76 and vav1 and zap 70. Plcga has on dominant negative regulator: ccblp2 [1].
- mekk1 [cytosol]: level 1 if S_64 = 1 or S_22 = 1 or S_38 = 1; otherwise 0
   inputs: hpk1 [cytosol] (activates), rac1p2 [cytosol] (activates), cdc42 [cytosol] (activates)
   Cdc42, Hpk1 and rac1p2 each activate mekk1 [1].
- p70s [cytosol]: level 1 if S_3 = 1; otherwise 0
   inputs: pdk1 [cytosol] (activates)
   pdk1 activates p70s [1].
- cabin1 [cytosol]: level 1 if not (S_99 = 1); otherwise 0
   inputs: camk4 [cytosol] (inhibits)
   camk4 deactivates cabin1 [1,2].
- rasgrp [cytosol]: level 1 if S_70 = 1; otherwise 0
   inputs: dag [cytosol] (activates)
   dag activates rasgrp [1].
- bcl10 [cytosol]: level 1 if S_95 = 1; otherwise 0
   inputs: unknown_input2 [extracellular] (activates)
   Regulation of bcl10 is not clear, thus we set an external input to it. Default value is 1. [1].
- cd45 [cytosol]: level 1 if S_8 = 1; otherwise 0
   inputs: unknown_input [extracellular] (activates)
   Regulation of cd45 is not clear, thus we set an external input to it. Default value is 1. [1].
- zap70 [cytosol]: level 1 if S_73 = 1 and S_79 = 1 and not (S_53 = 1); otherwise 0
   inputs: abl [cytosol] (activates), tcrp [cytosol] (activates), ccblp1 [cytosol] (inhibits)
   Abl and tcrp activate zap70, while ccblp1 deactivates zap70 and is dominant over the positive regulators [1,2].
- sh3bp2 [cytosol]: level 1 if S_50 = 1 and S_86 = 1; otherwise 0
   inputs: lat [cytosol] (activates), zap70 [cytosol] (activates)
   sh3bp2 is activated by lat and zap70 [1,2].
- tcrlig [cytosol]: level 1 if S_39 = 1; otherwise 0
   inputs: tcrlig_input [extracellular] (activates)
   Ligand_antibody is a positive regulator of tcrlig [1].
- ccblp1 [cytosol]: level 1 if S_17 = 1 and S_50 = 1; otherwise 0
   inputs: ccblr [cytosol] (activates), zap70 [cytosol] (activates)
   ccbl binds to activated (and thus phosphorylated) zap70, leading to the ubiquination and subsequent degradation of zap70 and tcr[31]. This is one out of 2 mechanisms ccbl is involved in, and we call it ccblp1 (pool 1, see legend). Since ccbl mediated degradation has to be slower than the early events, t
- csk [cytosol]: level 1 if S_37 = 1; otherwise 0
   inputs: pag [cytosol] (activates)
   pag activates csk [1].
- erk [cytosol]: level 1 if S_31 = 1; otherwise 0
   inputs: mek [cytosol] (activates)
   mek activates erk [1].
- jun [cytosol]: level 1 if S_34 = 1; otherwise 0
   inputs: jnk [cytosol] (activates)
   jnk activates jun[1,2].
- xx [cytosol]: level 1 if S_83 = 1; otherwise 0
   inputs: cd28 [cytosol] (activates)
   x is activated by cdc28 [1].
- mkk4 [cytosol]: level 1 if S_41 = 1 or S_44 = 1; otherwise 0
   inputs: mekk1 [cytosol] (activates), mlk3 [cytosol] (activates)
   Mekk1 or mlk3 activate mkk4 [1].
- card11 [cytosol]: level 1 if S_8 = 1; otherwise 0
   inputs: unknown_input [extracellular] (activates)
   Regulation of card11 is not clear, thus we set an external input to it. Default value is 1. [1].
- dgk [cytosol]: level 1 if S_71 = 1; otherwise 0
   inputs: tcrb [cytosol] (activates)
   dgks get activated after tcr activation [1].
- raf [cytosol]: level 1 if S_35 = 1; otherwise 0
   inputs: ras [cytosol] (activates)
- pkcth [cytosol]: level 1 if S_70 = 1 and S_3 = 1 and S_66 = 1; otherwise 0
   inputs: pdk1 [cytosol] (activates), dag [cytosol] (activates), vav1 [cytosol] (activates)
   Activation of pkcth requires binding to dag, phosphorylation by pdk1, and vav1 [1].
- cdc42 [cytosol]: level 1 if S_95 = 1; otherwise 0
   inputs: unknown_input2 [extracellular] (activates)
   Regulation of cdc42 is not clear, thus we set an external input to it. Default value is 0. [1].
- slp76 [cytosol]: level 1 if S_50 = 1 and S_6 = 1 and not (S_94 = 1); otherwise 0
   inputs: gab2 [cytosol] (inhibits), gads [cytosol] (activates), zap70 [cytosol] (activates)
   zap70 and gads are required for activation of slp76, while gab2 deactivates slp76 and is dominant over both positive regulators [1,2,3,4,5].
- vav1 [cytosol]: level 1 if S_50 = 1 and S_51 = 1 or S_58 = 1; otherwise 0
   inputs: xx [cytosol] (activates), sh3bp2 [cytosol] (activates), zap70 [cytosol] (activates)
   Vav1 can be activated by active ZAP70 and sh3bp2 or active kinase x [1].
- card11a [cytosol]: level 1 if S_78 = 1 and S_48 = 1 and S_60 = 1; otherwise 0
   inputs: bcl10 [cytosol] (activates), malt1 [cytosol] (activates), card11 [cytosol] (activates)
   The binding of malt1 to card11 and bcl10 forms the active card11 complex [1].
- grb2 [cytosol]: level 1 if S_86 = 1; otherwise 0
   inputs: lat [cytosol] (activates)
   grb2 activates grb2 [1,2,3].
- cblb [cytosol]: level 1 if not (S_83 = 1); otherwise 0
   inputs: cd28 [cytosol] (inhibits)
   Cblb is deactivated by cd28 [1,2].
- dag [cytosol]: level 1 if S_43 = 1 and not (S_61 = 1); otherwise 0
   inputs: dgk [cytosol] (inhibits), plcga [cytosol] (activates)
   Plga and not dgk active dag [1,2,3].
- tcrb [cytosol]: level 1 if S_52 = 1 and not (S_53 = 1); otherwise 0
   inputs: tcrlig [cytosol] (activates), ccblp1 [cytosol] (inhibits)
   Tcrlig activates tcr. Ccblp1 deactivates tcrb and is dominant over tcrlig [1,2].
- rac1r [cytosol]: level 1 if S_8 = 1; otherwise 0
   inputs: unknown_input [extracellular] (activates)
   Input to the system (presence of rac1 in the cell). Default value is 1. [1].
- tcrp [cytosol]: level 1 if S_71 = 1 and (S_27 = 1 or S_13 = 1); otherwise 0
   inputs: lckp1 [cytosol] (activates), tcrb [cytosol] (activates), fyn [cytosol] (activates)
   Fyn and tcrb or lckp1 and tcrb activate tcrp [1].
- itk [cytosol]: level 1 if S_1 = 1 and S_65 = 1 and S_50 = 1; otherwise 0
   inputs: slp76 [cytosol] (activates), pip3 [cytosol] (activates), zap70 [cytosol] (activates)
   Itk is activated by pip3 when slp76 and zap70 are also active [1].
- rsk [cytosol]: level 1 if S_56 = 1; otherwise 0
   inputs: erk [cytosol] (activates)
   erk activates rsk via phosphorylation[1, 2].
- gsk3 [cytosol]: level 1 if not (S_80 = 1); otherwise 0
   inputs: pkb [cytosol] (inhibits)
   pkb inhibits p27k [1,2,3].
- pi3k [cytosol]: level 1 if S_9 = 1 and not (S_69 = 1) or S_58 = 1 and not (S_69 = 1); otherwise 0
   inputs: xx [cytosol] (activates), lckp2 [cytosol] (activates), cblb [cytosol] (inhibits)
   cblb and lckp2 are activators of pi3k and x is a negative regulator dominant over both cblb and lckp2 [1].
- malt1 [cytosol]: level 1 if S_8 = 1; otherwise 0
   inputs: unknown_input [extracellular] (activates)
   Regulation of malt1 is not clear, thus we set an external input to it. Default value is 1. [1]
- abl [cytosol]: level 1 if S_27 = 1 or S_13 = 1; otherwise 0
   inputs: lckp1 [cytosol] (activates), fyn [cytosol] (activates)
   fyn or lckp1 activate abl [1].
- pkb [cytosol]: level 1 if S_3 = 1; otherwise 0
   inputs: pdk1 [cytosol] (activates)
   pdk1 activates pkb [1].
- nfat [cytosol]: level 1 if S_40 = 1; otherwise 0
   inputs: calcin [cytosol] (activates)
   calcineurin dephosphorylates nfat leading to nuclear translocation and activation of nfat [1,2, 3, 4].
- ccblp2 [cytosol]: level 1 if S_17 = 1 and S_13 = 1; otherwise 0
   inputs: ccblr [cytosol] (activates), fyn [cytosol] (activates)
   Upon Fyn phosphorylation, ccbl can inhibit plcg[30]. This is one out of 2 mechanisms ccbl is involved in, and we call it ccblp2 (pool 2, see legend). Since ccbl mediated inhibition is slower than the early events, t=2.
- cd28 [cytosol]: level 1 if S_7 = 1; otherwise 0
   inputs: cd28_input [extracellular] (activates)
   Ligand_antibody is a positive regulator of CD28 [1].
- sos [cytosol]: level 1 if S_68 = 1; otherwise 0
   inputs: grb2 [cytosol] (activates)
   grb2 activates sos [1].
- akap79 [cytosol]: level 1 if S_95 = 1; otherwise 0
   inputs: unknown_input2 [extracellular] (activates)
   Regulation of akap79 is not clear, thus we set an external input to it. Default value is 0. [1].
- lat [cytosol]: level 1 if S_50 = 1; otherwise 0
   inputs: zap70 [cytosol] (activates)
   ZAP70 activates lat [1].
- rac1p1 [cytosol]: level 1 if S_72 = 1 and S_66 = 1; otherwise 0
   inputs: rac1r [cytosol] (activates), vav1 [cytosol] (activates)
   Rac1r and vav1 activate rac1p1 [1].
- lckr [cytosol]: level 1 if S_92 = 1; otherwise 0
   inputs: lckr_input [extracellular] (activates)
   Input to the system (presence of Lck in the cell). Default value is 1. [1].
- nfkb [cytosol]: level 1 if not (S_96 = 1); otherwise 0
   inputs: ikb [cytosol] (inhibits)
   ikb inhibits nfkb [1,2].
- gap [cytosol]: level 1 if S_18 = 1; otherwise 0
   inputs: unknown_input3 [extracellular] (activates)
   GTP activating proteins (gaps) are important regulators of ras activation but their own regulation is not clear[2]; they are included in the model with an external input. [1].
- p21c [cytosol]: level 1 if not (S_80 = 1); otherwise 0
   inputs: pkb [cytosol] (inhibits)
   pkb inhibits p21c [1, 2, 3].
- creb [cytosol]: level 1 if S_75 = 1; otherwise 0
   inputs: rsk [cytosol] (activates)
   rsk activates creb [1].
- gab2 [cytosol]: level 1 if S_68 = 1 and S_86 = 1 and S_50 = 1 or S_6 = 1 and S_86 = 1 and S_50 = 1; otherwise 0
   inputs: lat [cytosol] (activates), gads [cytosol] (activates), grb2 [cytosol] (activates), zap70 [cytosol] (activates)
   zap70 activates gab2 upon binding to lat and grb2 or gads [1,2,3].
- ikb [cytosol]: level 1 if not (S_16 = 1); otherwise 0
   inputs: ikkab [cytosol] (inhibits)
   ikkab inhibits ikb [1,2,3].
- shp1 [cytosol]: level 1 if S_27 = 1 and not (S_56 = 1); otherwise 0
   inputs: lckp1 [cytosol] (activates), erk [cytosol] (inhibits)
   lckp1 and not erk activates shp1 [1,2,3].
- cam [cytosol]: level 1 if S_19 = 1; otherwise 0
   inputs: ca [cytosol] (activates)
   Calcium binds to calmodulin and activates calmodulin [1,2].
- camk4 [cytosol]: level 1 if S_98 = 1; otherwise 0
   inputs: cam [cytosol] (activates)
   camk2 activation is dependent on calmodulin (cam) activation [1,2].
- fos [cytosol]: level 1 if S_56 = 1; otherwise 0
   inputs: erk [cytosol] (activates)
   erk activates fos [1].
- fkhr [cytosol]: level 1 if not (S_80 = 1); otherwise 0
   inputs: pkb [cytosol] (inhibits)
   pkb inhibits fkhr [1,2].